glucosaminate ammonia-lyase
Rhea reaction RHEA:12488

Enzyme classification: EC 4.3.1.9, glucosaminate ammonia-lyase
Equation: 2-amino-2-deoxy-D-gluconate = 2-dehydro-3-deoxy-D-gluconate + NH4(+)
Left side:
- 2-amino-2-deoxy-D-gluconate [2-amino-2-deoxy-D-gluconic acid zwitterion]: CHEBI:58269; formula C6H13NO6, charge 0; SMILES [NH3+][C@@H](C(=O)[O-])[C@@H](O)[C@H](O)[C@H](O)CO
Right side:
- 2-dehydro-3-deoxy-D-gluconate: CHEBI:57990; formula C6H9O6, charge -1; SMILES O=C([O-])C(=O)C[C@H](O)[C@H](O)CO
- NH4(+) [ammonium]: CHEBI:28938; formula H4N, charge 1; SMILES [NH4+]
Reaction SMILES (left to right): [NH3+][C@@H](C(=O)[O-])[C@@H](O)[C@H](O)[C@H](O)CO>>O=C([O-])C(=O)C[C@H](O)[C@H](O)CO.[H][N+]([H])([H])[H]
Status: approved, chemically balanced.
Gene Ontology function: GO:0047930 glucosaminate ammonia-lyase activity
Cross-references: MetaCyc 4.3.1.21-RXN; KEGG R01544
Comment: Multi-step reaction: RHEA:49536, RHEA:49540 and RHEA:49544.

Enzymes curated in Swiss-Prot (1 proteins, 1 organisms):
- Pseudomonas fluorescens: Glucosaminate ammonia-lyase (Q93HX6; experimental; PMID:12686150)

Literature: PMID:7766176, PMID:7068563, PMID:12686150
